Companion_cells, xylem_parenchyma, phloem_parenchyma, pith_parenchyma, seedling
Zea mays, GreenCells

Tissue: seedling

Published markers (7):
- Zm00001d041192?:  -; https://doi.org/10.1016/j.cell.2021.04.014
- Zm00001d048311?:  -; https://doi.org/10.1016/j.cell.2021.04.014
- Zm00001d050873?:  -; https://doi.org/10.1016/j.cell.2021.04.014
- Zm00001d018527?:  -; https://doi.org/10.1016/j.cell.2021.04.014
- Zm00001d027854?:  -; https://doi.org/10.1016/j.cell.2021.04.014
- Zm00001d033011?:  -; https://doi.org/10.1016/j.cell.2021.04.014
- Zm00001d016938:  -; https://doi.org/10.1016/j.cell.2021.04.014
